Ubiquinol oxidase subunit 1 (cyoB, PA1318); also called Cytochrome o subunit 1, Cytochrome o ubiquinol oxidase subunit 1, Oxidase BO(3) subunit 1, Ubiquinol oxidase chain A, Ubiquinol oxidase polypeptide I

Organism: Pseudomonas aeruginosa PAO1
Location: Cell inner membrane; Multi-pass membrane protein
General function: Involved in cytochrome-c oxidase activity
Specific function: Cytochrome o terminal oxidase complex is the component of the aerobic respiratory chain of E.coli that predominates when cells are grown at high aeration. This ubiquinol oxidase shows proton pump activity across the membrane in addition to the electron transfer

Reactions:
Hydrogen ion + Oxygen + Ubiquinols => Water + Ubiquinones + Hydrogen ion

Pathways:
Oxidative phosphorylation (PW000919)

Metabolites:
Hydrogen ion; Oxygen; Ubiquinol-1; Ubiquinol-7; Ubiquinol-8; Ubiquinol-9; Ubiquinone-1; Ubiquinone-8; Water

Gene Ontology:
Component: cell part; integral to membrane; intrinsic to membrane; membrane part
Function: binding; catalytic activity; cation binding; electron carrier activity; heme binding; ion binding; iron ion binding; metal ion binding; oxidoreductase activity; oxidoreductase activity, acting on diphenols and related substances as donors; oxidoreductase activity, acting on diphenols and related substances as donors, oxygen as acceptor; transition metal ion binding
Process: aerobic respiration; cellular metabolic process; cellular respiration; energy derivation by oxidation of organic compounds; generation of precursor metabolites and energy; metabolic process; oxidation reduction